Lipoprotein biosynthesis (diacylglyceryl transfer) in Streptococcus agalactiae serotype V (strain ATCC BAA-611 / 2603 V/R)

Class: Protein modification

Member: Phosphatidylglycerol--prolipoprotein diacylglyceryl transferase, gene lgt (SAG0737), UniProt Q8E0J4, EC 2.5.1.145
  L-cysteinyl-[prolipoprotein] + a 1,2-diacyl-sn-glycero-3-phospho-(1'-sn-glycerol) = an S-1,2-diacyl-sn-glyceryl-L-cysteinyl-[prolipoprotein] + sn-glycerol 1-phosphate + H(+) [RHEA:56712]
  Location: Cell membrane; Multi-pass membrane protein
  Function: Catalyzes the transfer of the diacylglyceryl group from phosphatidylglycerol to the sulfhydryl group of the N-terminal cysteine of a prolipoprotein, the first step in the formation of mature lipoproteins.
  Evidence for the pathway: by sequence model
